A compound

[Properties]
* Formula: C10H13BrCl4
* Exact mass: 351.8955
* Mol weight: 354.92

This compound is Violacene.
KEGG compound C17107

[Cross-references]
* CAS: 54279-01-5
* PubChem: 96023580
* KNApSAcK: C00010457
* NIKKAJI: J12.814G
